Organism: Bacillus subtilis 168
Source: SubtiWiki

Genes in order:
1. ywhC (BSU_37530): unknown
2. ywhD (BSU_37520): unknown

Operon: ywhC to ywhD operon
